An enzyme

This enzyme is galactoligosaccharide 1,2-beta-galactosidase.
EC 3.2.1.230
Also called: beta-1,2-galactosidase

## Orthologs
- galactoligosaccharide 1,2-beta-galactosidase (K28722)
